Relations of Homo sapiens CAPNS2 in Comparative Toxicogenomics Database, through Pathway Commons
This database curates links between chemicals and genes. Its gene-to-gene pairs are inferred by rule, often only because both genes are linked to the same chemical, so the cited papers may not show a direct effect.

CAPNS2 has its expression controlled by INS [PMID 28628672].
CAPNS2 is affected by 3-isobutyl-1-methyl-7H-xanthine [PMID 28628672]; Lactic Acid [PMID 30851411]; all-trans-retinoic acid [PMID 33167477]; bis(2-chloroethyl) sulfide [PMID 25102026]; bisphenol F [PMID 28628672]; dexamethasone [PMID 28628672]; disodium selenite [PMID 18175754]; hydrogen peroxide [PMID 20044591]; hydroquinone O-beta-D-glucopyranoside [PMID 17103032]; indometacin [PMID 28628672]; ozone [PMID 35430440]; sodium dodecyl sulfate [PMID 31734321].